iG2583_1286: Histidine metabolism
Organism: Escherichia coli O55:H7 str. CB9615
1 reaction.

1. Urocanase (URCN), EC 4.2.1.49
   H2O + Urocanate -> 4-Imidazolone-5-propanoate  (cytosol) Closed in the default model.